BioModels MODEL2010030003: Oliveira2020 - Beta-Alanine pathway for 3-hydroxypropionate production from glycerol (part 1 of 2)

Beta-Alanine pathway for 3-hydroxypropionate production from glycerol.

Compartments: cell_cytoplasm (size 1); extracellular (size 100); cell_periplasm (size 0.25)

Species
- ACCOA [cell_cytoplasm]: initial 0.154743
- ACO [cell_cytoplasm]: initial 0.0321498
- ACP [cell_cytoplasm]: initial 0.0143909
- AKG [cell_cytoplasm]: initial 0.59787
- BPG [cell_cytoplasm]: initial 0.0654106
- CIT [cell_cytoplasm]: initial 0.0895305
- DAP [cell_cytoplasm]: initial 0.437094
- E4P [cell_cytoplasm]: initial 0.1313
- F6P [cell_cytoplasm]: initial 0.261766
- FDP [cell_cytoplasm]: initial 0.281808
- FUM [cell_cytoplasm]: initial 0.213115
- G6P [cell_cytoplasm]: initial 0.86113
- GAP [cell_cytoplasm]: initial 0.117183
- GL6P [cell_cytoplasm]: initial 0.00326165
- GLX [cell_cytoplasm]: initial 0.00881041
- ICIT [cell_cytoplasm]: initial 0.105782
- KDPG [cell_cytoplasm]: initial 0.0868177
- MAL [cell_cytoplasm]: initial 1.03215
- NAD [cell_cytoplasm]: initial 1.41154
- NADH [cell_cytoplasm]: initial 0.158456
- NADP [cell_cytoplasm]: initial 0.167837
- NADPH [cell_cytoplasm]: initial 0.0891628
- OAA [cell_cytoplasm]: initial 0.12784
- PEP [cell_cytoplasm]: initial 0.997038
- PGA2 [cell_cytoplasm]: initial 0.378297
- PGA3 [cell_cytoplasm]: initial 0.696274
- PGN [cell_cytoplasm]: initial 0.1316
- PYR [cell_cytoplasm]: initial 0.236891
- Q [cell_cytoplasm]: initial 0.326117
- QH2 [cell_cytoplasm]: initial 0.673883
- R5P [cell_cytoplasm]: initial 0.106842
- RU5P [cell_cytoplasm]: initial 0.341827
- S7P [cell_cytoplasm]: initial 0.141985
- SUC [cell_cytoplasm]: initial 0.216055
- SUCCOA [cell_cytoplasm]: initial 0.0410878
- X5P [cell_cytoplasm]: initial 0.506018
- ei [cell_cytoplasm]: initial 0.000334013
- eiP [cell_cytoplasm]: initial 0.00638116
- eiia [cell_cytoplasm]: initial 0.0142019
- eiiaP [cell_cytoplasm]: initial 0.480569
- eiicb [cell_cytoplasm]: initial 4.7191e-05
- eiicbP [cell_cytoplasm]: initial 0.000342621
- hpr [cell_cytoplasm]: initial 0.000191212
- hprP [cell_cytoplasm]: initial 0.00525081
- icd [cell_cytoplasm]: initial 0.000542744
- icdP [cell_cytoplasm]: initial 0.0514573
- tal [cell_cytoplasm]: initial 0.00278094
- talC3 [cell_cytoplasm]: initial 0.0572191
- tkt [cell_cytoplasm]: initial 0.0138308
- tktC2 [cell_cytoplasm]: initial 0.0561692
- ADP [cell_cytoplasm]: initial 0.598315
- AMP [cell_cytoplasm]: initial 0.186253
- ATP [cell_cytoplasm]: initial 2.5722
- CAMP [cell_cytoplasm]: initial 0.923131
- COA [cell_cytoplasm]: initial 0.5; fixed
- HCO3 [cell_cytoplasm]: initial 1.4; fixed
- P [cell_cytoplasm]: initial 9.76395
- MG [cell_cytoplasm]: initial 1; fixed
- MgADP [cell_cytoplasm]: initial 0.262683; fixed
- MgATP [cell_cytoplasm]: initial 2.37121; fixed
- MgFDP [cell_cytoplasm]: initial 0.0413815; fixed
- ASP [cell_cytoplasm]: initial 1.17
- CYS [cell_cytoplasm]: initial 0.085; fixed
- MN [cell_cytoplasm]: initial 0.3; fixed
- Hin [cell_cytoplasm]: initial 3.16228e-05; fixed
- H2O [cell_cytoplasm]: initial 1; fixed
- O2 [cell_cytoplasm]: initial 0.21; fixed
- FAD [cell_cytoplasm]: initial 0.253914
- FADH2 [cell_cytoplasm]: initial 0.746086
- ACE [cell_cytoplasm]: symbol ACEx; initial 0.000186708
- GLCx [extracellular]: initial 0.00633337
- Px [extracellular]: initial 10; fixed
- ACEx [extracellular]: symbol ACEx_0; initial 0.000186687
- Hout [cell_periplasm]: initial 5.37448e-05
- GLCp [cell_periplasm]: initial 0.00403337
- Pp [cell_periplasm]: initial 9.99943
- ACEp [cell_periplasm]: initial 0.000186697
- G3P [cell_cytoplasm]: initial 1
- GLY [cell_cytoplasm]: initial 1
- MCOA [cell_cytoplasm]: initial 1
- LGLU [cell_cytoplasm]: initial 1
- BA [cell_cytoplasm]: initial 1
- 3HP [cell_cytoplasm]: symbol _3HP; initial 0
- MSA [cell_cytoplasm]: initial 0
- GLYp [cell_periplasm]: initial 0
- GLYx [extracellular]: initial 217.2
- DHA [cell_cytoplasm]: initial 1
- MCOAp [cell_cytoplasm]: initial 1
- MCOAx [cell_cytoplasm]: initial 1
- 3HPp [cell_periplasm]: symbol _3HPp; initial 0
- 3HPx [extracellular]: symbol _3HPx; initial 0

Reactions
1. PGI: G6P [cell_cytoplasm] <=> F6P [cell_cytoplasm]
   modifiers: PEP [cell_cytoplasm] (lowers the rate), PGN [cell_cytoplasm] (lowers the rate)
   rate = cell * Function_for_PGI(F6P, G6P, Keq, KmF6P, KmG6P, KmPEP, PEP, Vmax, PGN, KmPGN)
   with Keq = 0.36, KmF6P = 0.147, KmG6P = 0.28, KmPEP = 1.999, Vmax = 2.32456, KmPGN = 0.515958
2. PFK: ATP [cell_cytoplasm] + F6P [cell_cytoplasm] <=> ADP [cell_cytoplasm] + FDP [cell_cytoplasm]
   modifiers: PEP [cell_cytoplasm] (lowers the rate), MgADP [cell_cytoplasm] (raises the rate), MgATP [cell_cytoplasm]
   rate = cell * Function_for_PFK(ATP, F6P, FDP, KefrADP, KefrPEP, KeftADP, KeftPEP, Keq, KirADP, KirATP, KirF6P, KirFDP, KitADP, KitATP, KitF6P, KitFDP, KmrADP, KmrATPMg, KmrF6P, KmrFDP, KmtADP, KmtATPMg, KmtF6P, KmtFDP, L0, MgADP, MgATP, PEP, Vmax, Wr, Wt, n)
   with KefrADP = 0.0735264, KefrPEP = 19.98, KeftADP = 9.009, KeftPEP = 0.26026, Keq = 1998, KirADP = 54.945, KirATP = 2.4975e-05, KirF6P = 1.84615, KirFDP = 0.045954, KitADP = 80.08, KitATP = 0.014014, KitF6P = 0.00856856, KitFDP = 50.5505, KmrADP = 0.690009, KmrATPMg = 8.12187e-05, KmrF6P = 2.05205e-05, KmrFDP = 10.01, KmtADP = 2.002, KmtATPMg = 3.34334, KmtF6P = 32.967, KmtFDP = 9.99, L0 = 14.0851, Vmax = 0.185253, Wr = 0.0237041, Wt = 0.146735, n = 4
3. FBA: FDP [cell_cytoplasm] <=> DAP [cell_cytoplasm] + GAP [cell_cytoplasm]
   modifier: PEP [cell_cytoplasm] (lowers the rate)
   rate = cell * Function_for_FBA(DAP, FDP, GAP, Keq, KmDAP, KmFDP, KmGAP, KmPEP, PEP, Vmax)
   with Keq = 0.18981, KmDAP = 0.13001, KmFDP = 0.12012, KmGAP = 0.13001, KmPEP = 0.5, Vmax = 21.6978
4. TPI: DAP [cell_cytoplasm] <=> GAP [cell_cytoplasm]
   rate = cell * Function_for_TPI(DAP, GAP, Keq, KmDAP, KmGAP, Vmax)
   with Keq = 0.270203, KmDAP = 0.01, KmGAP = 1.89301, Vmax = 24.1843
5. GDH: GAP [cell_cytoplasm] + NAD [cell_cytoplasm] + P [cell_cytoplasm] <=> BPG [cell_cytoplasm] + NADH [cell_cytoplasm]
   rate = cell * Function_for_GDH(BPG, GAP, Keq, KmBPG, KmGAP, KmNAD, KmNADH, KmP, NAD, NADH, P, Vmax)
   with Keq = 20, KmBPG = 0.2, KmGAP = 2.47265, KmNAD = 0.0110454, KmNADH = 3.69797, KmP = 0.017, Vmax = 8.66573
6. PGK: ADP [cell_cytoplasm] + BPG [cell_cytoplasm] <=> ATP [cell_cytoplasm] + PGA3 [cell_cytoplasm]
   modifiers: MgADP [cell_cytoplasm] (raises the rate), MgATP [cell_cytoplasm] (lowers the rate)
   rate = cell * Function_for_PGK(BPG, Keq, KmADPMg, KmATPMg, KmBPG, KmPGA3, MgADP, MgATP, PGA3, Vmax)
   with Keq = 99.9925, KmADPMg = 0.085416, KmATPMg = 3.47737, KmBPG = 0.0113296, KmPGA3 = 2.45722, Vmax = 16.1089
7. GPM: PGA3 [cell_cytoplasm] <=> PGA2 [cell_cytoplasm]
   rate = cell * Function_for_GPM(Keq, KmPGA2, KmPGA3, PGA2, PGA3, Vmax)
   with Keq = 0.565818, KmPGA2 = 1.9153, KmPGA3 = 0.115, Vmax = 10.9934
8. ENO: PGA2 [cell_cytoplasm] <=> PEP [cell_cytoplasm]
   rate = cell * Function_for_ENO(Keq, KmPEP, KmPGA2, PEP, PGA2, Vmax)
   with Keq = 3, KmPEP = 0.1, KmPGA2 = 0.1, Vmax = 11.7189
9. PYK: ADP [cell_cytoplasm] + PEP [cell_cytoplasm] => ATP [cell_cytoplasm] + PYR [cell_cytoplasm]
   modifiers: FDP [cell_cytoplasm] (raises the rate), G6P [cell_cytoplasm] (raises the rate), GL6P [cell_cytoplasm] (raises the rate), MgADP [cell_cytoplasm] (raises the rate), MgATP [cell_cytoplasm] (lowers the rate), R5P [cell_cytoplasm] (raises the rate), RU5P [cell_cytoplasm] (raises the rate), S7P [cell_cytoplasm] (raises the rate), SUCCOA [cell_cytoplasm] (lowers the rate), X5P [cell_cytoplasm] (raises the rate)
   rate = cell * Function_for_PYK(ADP, FDP, G6P, GL6P, KefrFDP, KefrG6P, KefrGL6P, KefrR5P, KefrRU5P, KefrS7P, KefrX5P, KeftATP, KeftSUCCOA, KirADP, KirATP, KirPEP, KirPYR, KirPyrATP, KitADP, KitATP, KitPEP, KitPYR, KitPyrATP, KmrADPMg, KmrPEP, KmtADPMg, KmtPEP, L0, MgADP, MgATP, PEP, PYR, R5P, RU5P, S7P, SUCCOA, Vmax, X5P, n)
   with KefrFDP = 0.449149, KefrG6P = 0.158746, KefrGL6P = 0.150482, KefrR5P = 9.33254, KefrRU5P = 1.53591, KefrS7P = 0.0785955, KefrX5P = 0.677374, KeftATP = 3.69117, KeftSUCCOA = 8.26406, KirADP = 0.517585, KirATP = 96.0333, KirPEP = 0.181056, KirPYR = 15.1403, KirPyrATP = 230.781, KitADP = 0.224911, KitATP = 0.039564, KitPEP = 0.465672, KitPYR = 0.2499, KitPyrATP = 11.3691, KmrADPMg = 0.326144, KmrPEP = 5.56368e-07, KmtADPMg = 0.054678, KmtPEP = 0.11475, L0 = 50.4818, Vmax = 0.74716, n = 4
10. ZWF: G6P [cell_cytoplasm] + NADP [cell_cytoplasm] <=> GL6P [cell_cytoplasm] + NADPH [cell_cytoplasm]
   rate = cell * Function_for_ZWF(G6P, GL6P, KdG6P, KdGL6P, Keq, KmG6P, KmGL6P, KmNADP, KmNADPH, NADP, NADPH, Vmax)
   with KdG6P = 0.192, KdGL6P = 0.02, Keq = 6e+10, KmG6P = 0.118525, KmGL6P = 0.328629, KmNADP = 0.0274, KmNADPH = 0.0168, Vmax = 0.2658
11. PGL: GL6P [cell_cytoplasm] <=> PGN [cell_cytoplasm]
   modifier: G6P [cell_cytoplasm] (lowers the rate)
   rate = cell * Function_for_PGL(G6P, GL6P, Keq, KiG6P, KmGL6P, KmPGN, PGN, Vmax)
   with Keq = 42.7572, KiG6P = 2.0001, KmGL6P = 0.022977, KmPGN = 9.99, Vmax = 11.5967
12. GND: NADP [cell_cytoplasm] + PGN [cell_cytoplasm] <=> NADPH [cell_cytoplasm] + RU5P [cell_cytoplasm] + HCO3 [cell_cytoplasm]
   modifiers: ATP [cell_cytoplasm] (lowers the rate), FDP [cell_cytoplasm] (lowers the rate)
   rate = cell * Function_for_GND(ATP, FDP, HCO3, KdHCO3, KdHCO3NADPH, KdNADP, KdNADPH, KdRu5P, KefATP, KefFbP, KefNADPATP, KefNADPFbP, Keq, KmHCO3, KmNADP, KmNADPH, KmPGN, KmRU5P, NADP, NADPH, PGN, RU5P, Vmax)
   with KdHCO3 = 58.8951, KdHCO3NADPH = 9.7257, KdNADP = 0.116989, KdNADPH = 0.00340034, KdRu5P = 0.0440044, KefATP = 0.0650065, KefFbP = 0.0129987, KefNADPATP = 0.139986, KefNADPFbP = 0.00519948, Keq = 49.962, KmHCO3 = 6.41899, KmNADP = 0.049, KmNADPH = 68.3828, KmPGN = 0.093, KmRU5P = 45.1977, Vmax = 4.08105
13. RPE: RU5P [cell_cytoplasm] <=> X5P [cell_cytoplasm]
   rate = cell * Function_for_RPE(Keq, KmRU5P, KmX5P, RU5P, Vmax, X5P)
   with Keq = 1.5015, KmRU5P = 0.872522, KmX5P = 0.893607, Vmax = 6.00103
14. RPI: RU5P [cell_cytoplasm] <=> R5P [cell_cytoplasm]
   modifier: E4P [cell_cytoplasm] (lowers the rate)
   rate = cell * Function_for_RPI(E4P, Keq, KmE4P, KmR5P, KmRU5P, R5P, RU5P, Vmax)
   with Keq = 0.330093, KmE4P = 0.67067, KmR5P = 3.09715, KmRU5P = 4.40263, Vmax = 8
15. X5P_GAP_TKT: tkt [cell_cytoplasm] + X5P [cell_cytoplasm] <=> GAP [cell_cytoplasm] + tktC2 [cell_cytoplasm]
   rate = cell * Function_for_X5P_GAP_TKT(GAP, Keq, X5P, kcat, tkt, tktC2)
   with Keq = 1.001, kcat = 40
16. F6P_E4P_TKT: E4P [cell_cytoplasm] + tktC2 [cell_cytoplasm] <=> F6P [cell_cytoplasm] + tkt [cell_cytoplasm]
   rate = cell * Function_for_F6P_E4P_TKT(E4P, F6P, Keq, kcat, tkt, tktC2)
   with Keq = 0.5005, kcat = 40.0002
17. S7P_R5P_TKT: R5P [cell_cytoplasm] + tktC2 [cell_cytoplasm] <=> S7P [cell_cytoplasm] + tkt [cell_cytoplasm]
   rate = cell * Function_for_S7P_R5P_TKT(Keq, R5P, S7P, kcat, tkt, tktC2)
   with Keq = 0.33033, kcat = 199.979
18. F6P_GAP_TAL: GAP [cell_cytoplasm] + talC3 [cell_cytoplasm] <=> F6P [cell_cytoplasm] + tal [cell_cytoplasm]
   rate = cell * Function_for_F6P_GAP_TAL(F6P, GAP, Keq, kcat, tal, talC3)
   with Keq = 0.11011, kcat = 119.992
19. S7P_E4P_TAL: S7P [cell_cytoplasm] + tal [cell_cytoplasm] <=> E4P [cell_cytoplasm] + talC3 [cell_cytoplasm]
   rate = cell * Function_for_S7P_E4P_TAL(E4P, Keq, S7P, kcat, tal, talC3)
   with Keq = 26.6266, kcat = 99.9991
20. FBP: FDP [cell_cytoplasm] => F6P [cell_cytoplasm] + P [cell_cytoplasm]
   modifiers: AMP [cell_cytoplasm] (lowers the rate), MG [cell_cytoplasm] (raises the rate), MgFDP [cell_cytoplasm] (raises the rate)
   rate = cell * Function_for_FBP(AMP, F6P, FDP, KdFDPMg, KirAMP, KirAMPFDP, KirF6P, KirF6PMg, KirFDP, KirFDPMg, KirFDPMgMg, KirP, KirPF6P, KirPF6PMg, KirPMg, KitAMP, KitAMPFDP, KitF6P, KitF6PMg, KitFDP, KitFDPMg, KitFDPMgMg, KitP, KitPF6P, KitPF6PMg, KitPMg, KmrFDP, KmrMg, KmtFDP, KmtMg, L0, MG, MgFDP, P, Vmax, n)
   with KirAMP = 0.00122122, KirAMPFDP = 0.256256, KirF6P = 1.12112, KirF6PMg = 0.384615, KirFDP = 1.35327, KirFDPMg = 0.75924, KirFDPMgMg = 0.356356, KirP = 3.16316, KirPF6P = 6.60538, KirPF6PMg = 48.4484, KirPMg = 0.856, KitAMP = 0.000255, KitAMPFDP = 690, KitF6P = 0.304, KitF6PMg = 315, KitFDP = 0.043101, KitFDPMg = 0.00642, KitFDPMgMg = 100, KitP = 0.642, KitPF6P = 0.00689, KitPF6PMg = 16.5, KitPMg = 539, KmrFDP = 0.0636141, KmrMg = 0.039039, KmtFDP = 1e-05, KmtMg = 55.055, L0 = 0.000815, Vmax = 0.215583, n = 4
21. PPC: PEP [cell_cytoplasm] + HCO3 [cell_cytoplasm] <=> OAA [cell_cytoplasm] + P [cell_cytoplasm]
   modifiers: ACCOA [cell_cytoplasm] (raises the rate), CIT [cell_cytoplasm] (lowers the rate), FDP [cell_cytoplasm] (raises the rate), FUM [cell_cytoplasm] (lowers the rate), MAL [cell_cytoplasm] (lowers the rate), SUC [cell_cytoplasm] (lowers the rate), ASP [cell_cytoplasm], CYS [cell_cytoplasm] (raises the rate)
   rate = cell * Function_for_PPC(ACCOA, ASP, CIT, CYS, FDP, FUM, HCO3, KdrOAA, KdrPEP, KdtOAA, KdtPEP, KefrACCOA, KefrASP, KefrCIT, KefrCYS, KefrFDP, KefrFDPACCOA, KefrFUM, KefrMAL, KefrSUC, KeftACCOA, KeftASP, KeftCIT, KeftCYS, KeftFDP, KeftFDPACCOA, KeftFUM, KeftMAL, KeftSUC, Keq, KmrHCO3, KmrOAA, KmrP, KmrPEP, KmtHCO3, KmtOAA, KmtP, KmtPEP, L0, MAL, OAA, P, PEP, SUC, Vmax, n)
   with KdrOAA = 4.35404, KdrPEP = 655.591, KdtOAA = 17.9127, KdtPEP = 0.0121991, KefrACCOA = 0.140029, KefrASP = 0.389183, KefrCIT = 34.4277, KefrCYS = 0.000448843, KefrFDP = 9.99126, KefrFDPACCOA = 0.0156251, KefrFUM = 2.7475, KefrMAL = 0.23002, KefrSUC = 22.9834, KeftACCOA = 1.27598, KeftASP = 27.4729, KeftCIT = 0.521945, KeftCYS = 0.977374, KeftFDP = 13.2064, KeftFDPACCOA = 47.7563, KeftFUM = 9.76119, KeftMAL = 0.737283, KeftSUC = 107.18, Keq = 149.705, KmrHCO3 = 0.00219811, KmrOAA = 13.0469, KmrP = 0.663356, KmrPEP = 3.20089, KmtHCO3 = 0.00220031, KmtOAA = 6.80995, KmtP = 0.285131, KmtPEP = 5.12497, L0 = 6.37209e-06, Vmax = 21.439, n = 4.00319
22. PCK: ATP [cell_cytoplasm] + OAA [cell_cytoplasm] <=> ADP [cell_cytoplasm] + PEP [cell_cytoplasm] + HCO3 [cell_cytoplasm]
   modifiers: MgADP [cell_cytoplasm] (lowers the rate), MgATP [cell_cytoplasm] (raises the rate)
   rate = cell * Function_for_PCK(ADP, HCO3, Keq, KmADP, KmATP, KmHCO3, KmOAA, KmPEP, MgADP, MgATP, OAA, PEP, Vmax)
   with Keq = 1.88166, KmADP = 0.04997, KmATP = 0.0600418, KmHCO3 = 2.6319, KmOAA = 0.66966, KmPEP = 0.0699833, Vmax = 8.08777
23. PPS: ATP [cell_cytoplasm] + PYR [cell_cytoplasm] <=> AMP [cell_cytoplasm] + PEP [cell_cytoplasm] + P [cell_cytoplasm]
   modifiers: ADP [cell_cytoplasm] (lowers the rate), AKG [cell_cytoplasm] (lowers the rate), OAA [cell_cytoplasm] (lowers the rate), MG [cell_cytoplasm] (raises the rate), MgADP [cell_cytoplasm] (raises the rate), MgATP [cell_cytoplasm]
   rate = cell * Function_for_PPS(ADP, AKG, AMP, ATP, KdADPMg, KdAMP, KdATPMg, KdATPMgPPS, KdMg, KdP, KdPEP, KdPYR, KefADP, KefAKG, KefATP, KefOAA, Keq, KmAMP, KmATPMg, KmP, KmPEP, KmPYR, MG, MgADP, MgATP, OAA, P, PEP, PYR, Vmax, W, alpha)
   with KdAMP = 1480, KdATPMgPPS = 0.0549, KdMg = 36.9, KdP = 346, KdPEP = 95.7, KdPYR = 2740, KefADP = 0.0283, KefAKG = 0.274, KefATP = 0.000628, KefOAA = 0.796, Keq = 200000, KmAMP = 0.000384, KmATPMg = 0.0549, KmP = 84.4, KmPEP = 20.7, KmPYR = 0.229, Vmax = 0.0163772, W = 10, alpha = 38900
24. MAE: MAL [cell_cytoplasm] + NAD [cell_cytoplasm] => NADH [cell_cytoplasm] + PYR [cell_cytoplasm] + HCO3 [cell_cytoplasm]
   modifiers: ATP [cell_cytoplasm] (lowers the rate), ACCOA [cell_cytoplasm] (lowers the rate), COA [cell_cytoplasm] (raises the rate), MG [cell_cytoplasm] (raises the rate), ASP [cell_cytoplasm] (raises the rate), MN [cell_cytoplasm] (lowers the rate)
   rate = cell * Function_for_MAD(ACCOA, ASP, ATP, COA, KefrACCOA, KefrASP, KefrATP, KefrCOA, KeftACCOA, KeftASP, KeftATP, KeftCOA, KirNAD, KitNAD, KmrMAL, KmrMg, KmrMn, KmrNAD, KmtMAL, KmtMg, KmtMn, KmtNAD, L0, MAL, MG, MN, NAD, Vmax, n)
   with KefrACCOA = 1.83336, KefrASP = 0.362142, KefrATP = 88.9752, KefrCOA = 0.268, KeftACCOA = 0.197, KeftASP = 0.583, KeftATP = 0.26, KeftCOA = 0.268, KirNAD = 0.636457, KitNAD = 0.990398, KmrMAL = 0.212913, KmrMg = 0.191871, KmrMn = 0.272568, KmrNAD = 1.36636, KmtMAL = 0.093, KmtMg = 2.37681, KmtMn = 0.410198, KmtNAD = 0.108, L0 = 19.9, Vmax = 6.64269, n = 4
25. PDH: COA [cell_cytoplasm] + NAD [cell_cytoplasm] + PYR [cell_cytoplasm] <=> ACCOA [cell_cytoplasm] + NADH [cell_cytoplasm] + HCO3 [cell_cytoplasm]
   rate = cell * Function_for_PDH(ACCOA, COA, HCO3, Keq, KmACCOA, KmCOA, KmHCO3, KmNAD, KmNADH, KmPYR, NAD, NADH, PYR, Vmax)
   with Keq = 3138.16, KmACCOA = 10.174, KmCOA = 0.00500461, KmHCO3 = 0.00545112, KmNAD = 0.00999, KmNADH = 6.63512, KmPYR = 2, Vmax = 961.706
26. GLT: ACCOA [cell_cytoplasm] + OAA [cell_cytoplasm] <=> CIT [cell_cytoplasm] + COA [cell_cytoplasm]
   modifiers: ATP [cell_cytoplasm] (lowers the rate), AKG [cell_cytoplasm] (lowers the rate), NADH [cell_cytoplasm] (lowers the rate)
   rate = cell * Function_for_GLT(ACCOA, AKG, ATP, CIT, COA, KdACCOA0, KdcsCIT, KdcsCOA, KdcsOAA, Keq, Ki1AKG, Ki1NADH, Ki2AKG, Ki2NADH, KiATP, KmACCOA0, KmOAA0, KmcsCIT, KmcsCOA, NADH, OAA, Vmax)
   with KdACCOA0 = 0.699309, KdcsCIT = 7.38128, KdcsCOA = 0.00174282, KdcsOAA = 0.154601, Keq = 83067.1, Ki1AKG = 0.0150083, Ki1NADH = 0.000330313, Ki2AKG = 0.256252, Ki2NADH = 0.0504, KiATP = 0.579939, KmACCOA0 = 0.119974, KmOAA0 = 0.00123458, KmcsCIT = 1.15715, KmcsCOA = 9.6344e-05, Vmax = 57.0584
27. ACN_1: CIT [cell_cytoplasm] <=> ACO [cell_cytoplasm]
   modifier: ICIT [cell_cytoplasm] (lowers the rate)
   rate = cell * Function_for_ACN_1(ACO, CIT, ICIT, Keq, KmACO_ACN, KmCIT_ACN, KmICIT_ACN, Vmax)
   with Keq = 0.384503, Vmax = 9.72413
28. ACN_2: ACO [cell_cytoplasm] <=> ICIT [cell_cytoplasm]
   modifier: CIT [cell_cytoplasm] (lowers the rate)
   rate = cell * Function_for_ACN_2(ACO, CIT, ICIT, Keq, KmACO_ACN, KmCIT_ACN, KmICIT_ACN, Vmax)
   with Keq = 3.49183, Vmax = 9.86571
29. ICD: ICIT [cell_cytoplasm] + NADP [cell_cytoplasm] <=> AKG [cell_cytoplasm] + NADPH [cell_cytoplasm] + HCO3 [cell_cytoplasm]
   modifier: icd [cell_cytoplasm] (raises the rate)
   rate = cell * Function_for_ICD(AKG, ICIT, Keq, KmAKG, KmICIT, KmNADP, KmNADPH, NADP, NADPH, icd, kcat)
   with Keq = 28.1631, KmAKG = 0.038038, KmICIT = 0.010989, KmNADP = 0.005994, KmNADPH = 0.000683333, kcat = 2461.97
30. LPD: COA [cell_cytoplasm] + AKG [cell_cytoplasm] + NAD [cell_cytoplasm] => NADH [cell_cytoplasm] + SUCCOA [cell_cytoplasm] + HCO3 [cell_cytoplasm]
   rate = cell * Function_for_LPD(AKG, COA, KdAKG, KmAKG, KmCOA, KmNAD, NAD, Vmax, alpha)
   with KdAKG = 14.9386, KmAKG = 0.020002, KmCOA = 0.0760076, KmNAD = 0.0980098, Vmax = 0.0684413, alpha = 16.4304
31. SK: ADP [cell_cytoplasm] + SUCCOA [cell_cytoplasm] + P [cell_cytoplasm] <=> ATP [cell_cytoplasm] + COA [cell_cytoplasm] + SUC [cell_cytoplasm]
   rate = cell * Function_for_SK(ADP, ATP, COA, Keq, KmADP, KmATP, KmCOA, KmP, KmSUC, KmSUCCOA, P, SUC, SUCCOA, Vmax)
   with Keq = 1.15994, KmADP = 0.00868475, KmATP = 0.102321, KmCOA = 0.255019, KmP = 0.914709, KmSUC = 0.800744, KmSUCCOA = 0.0085, Vmax = 76.8163
32. SDH: FAD [cell_cytoplasm] + SUC [cell_cytoplasm] <=> FUM [cell_cytoplasm] + FADH2 [cell_cytoplasm]
   rate = cell * Function_for_SDH(FUM, KefFUM, KefSUC, Keq, KmFUM, KmQ, KmQH2, KmSUC, FAD, FADH2, SUC, Vmax)
   with KefFUM = 0.067048, KefSUC = 0.0322425, Keq = 2250, KmFUM = 1.36019, KmQ = 0.00160718, KmQH2 = 0.00611663, KmSUC = 0.805727, Vmax = 1.56184
33. FUMA: FUM [cell_cytoplasm] <=> MAL [cell_cytoplasm]
   rate = cell * Function_for_FUMA(FUM, Keq, KmFUM, KmMAL, MAL, Vmax)
   with Keq = 4.99966, KmFUM = 0.6, KmMAL = 0.7, Vmax = 53.3414
34. MQO: MAL [cell_cytoplasm] + Q [cell_cytoplasm] <=> OAA [cell_cytoplasm] + QH2 [cell_cytoplasm]
   rate = cell * Function_for_MQO(Keq, KmMAL, KmOAA, KmQ, KmQH2, MAL, OAA, Q, QH2, Vmax)
   with Keq = 9, KmMAL = 0.435, KmOAA = 75.8036, KmQ = 0.0414, KmQH2 = 8.77942, Vmax = 4.62283
35. MDH: QH2 [cell_cytoplasm] + OAA [cell_cytoplasm] <=> MAL [cell_cytoplasm] + Q [cell_cytoplasm]
   modifiers: NAD [cell_cytoplasm] (lowers the rate), NADH [cell_cytoplasm] (raises the rate)
   rate = cell * Function_for_MDH(Keq, KiNAD, KiNADH, KiOAA, KmMAL, KmNAD, KmNADH, KmOAA, MAL, NAD, NADH, OAA, Vmax)
   with Keq = 100000, KiNAD = 0.0233122, KiNADH = 0.000196981, KiOAA = 2.46446, KmMAL = 0.86, KmNAD = 0.64, KmNADH = 0.003, KmOAA = 0.001, Vmax = 6.11492
36. ACEA: ICIT [cell_cytoplasm] <=> GLX [cell_cytoplasm] + SUC [cell_cytoplasm]
   modifiers: PEP [cell_cytoplasm] (lowers the rate), PGA3 [cell_cytoplasm] (lowers the rate)
   rate = cell * Function_for_ACEA(GLX, ICIT, KdICITsuc, KdPEP, KdPEPglx, KdPEPicit, KdPGA3, KdSUC, Keq, KmGLX, KmICIT, KmSUC, PEP, PGA3, SUC, Vmax)
   with KdICITsuc = 0.00489074, KdPEP = 1.05105, KdPEPglx = 0.0358555, KdPEPicit = 0.164263, KdPGA3 = 0.8, KdSUC = 0.53053, Keq = 8.8088, KmGLX = 0.13013, KmICIT = 0.063063, KmSUC = 0.58941, Vmax = 1.52595
37. ACEB: ACCOA [cell_cytoplasm] + GLX [cell_cytoplasm] <=> COA [cell_cytoplasm] + MAL [cell_cytoplasm]
   rate = cell * Function_for_ACEB(ACCOA, COA, GLX, Keq, KmACCOA, KmCOA, KmGLX, KmMAL, MAL, Vmax)
   with Keq = 230000, KmACCOA = 0.009, KmCOA = 10.5652, KmGLX = 0.021, KmMAL = 15.0572, Vmax = 0.352769
38. ACEK_1: ATP [cell_cytoplasm] + icd [cell_cytoplasm] <=> ADP [cell_cytoplasm] + icdP [cell_cytoplasm]
   rate = cell * Function_for_ACEK_1(ADP, ATP, Keq, icd, icdP, k)
   with Keq = 888, k = 1.25457
39. ACEK_2: icdP [cell_cytoplasm] <=> icd [cell_cytoplasm] + P [cell_cytoplasm]
   rate = cell * Function_for_ACEK_2(Keq, P, icd, icdP, k)
   with Keq = 400, k = 0.0332
40. EDD: PGN [cell_cytoplasm] <=> KDPG [cell_cytoplasm]
   rate = cell * Function_for_EDD(KDPG, Keq, KmKDPG, KmPGN, PGN, Vmax)
   with Keq = 1000, KmKDPG = 0.318316, KmPGN = 0.6, Vmax = 0.111359
41. EDA: KDPG [cell_cytoplasm] <=> GAP [cell_cytoplasm] + PYR [cell_cytoplasm]
   rate = cell * Function_for_EDA(GAP, KDPG, Keq, KmGAP, KmKDPG, KmPYR, PYR, Vmax)
   with Keq = 0.5, KmGAP = 86.678, KmKDPG = 0.06, KmPYR = 10, Vmax = 0.0775241
42. NDHI: NADH [cell_cytoplasm] + Q [cell_cytoplasm] + 4 Hin [cell_cytoplasm] <=> NAD [cell_cytoplasm] + QH2 [cell_cytoplasm] + 4 Hout [cell_periplasm]
   modifiers: Hin [cell_cytoplasm], Hout [cell_periplasm]
   rate = Function_for_NDH1(Vmax, Hin, Hout, NADH, Q, NAD, QH2, KeqNDH)
   with Vmax = 23.0735
43. PNT: NAD [cell_cytoplasm] + NADPH [cell_cytoplasm] <=> NADH [cell_cytoplasm] + NADP [cell_cytoplasm]
   rate = cell * Function_for_PNT(Keq, NAD, NADH, NADP, NADPH, k)
   with Keq = 0.181891, k = 2.49441
44. ADK: AMP [cell_cytoplasm] + ATP [cell_cytoplasm] <=> 2 ADP [cell_cytoplasm]
   rate = cell * Function_for_ADK(ADP, AMP, ATP, Keq, k)
   with Keq = 0.962758, k = 0.242256
45. ATP_SYN: ADP [cell_cytoplasm] + P [cell_cytoplasm] + 4 Hout [cell_periplasm] <=> ATP [cell_cytoplasm] + 4 Hin [cell_cytoplasm]
   modifiers: Hin [cell_cytoplasm], Hout [cell_periplasm]
   rate = Function_for_ATP_SYN(Vmax, Hin, Hout, ADP, P, ATP, Keq)
   with Vmax = 108.733, Keq = 49.8315
46. CYA: ATP [cell_cytoplasm] <=> CAMP [cell_cytoplasm] + 2 P [cell_cytoplasm]
   modifier: eiiaP [cell_cytoplasm] (raises the rate)
   rate = cell * Function_for_CYA(ATP, CAMP, Keq, P, k, eiiaP, KaeiiaP)
   with Keq = 2591.19, k = 0.00414418, KaeiiaP = 0.180981
47. DOS: CAMP [cell_cytoplasm] <=> AMP [cell_cytoplasm]
   rate = cell * Function_for_DOS(AMP, CAMP, Keq, k)
   with Keq = 674.242, k = 0.00828
48. ACK: ACP [cell_cytoplasm] + ADP [cell_cytoplasm] <=> ACE [cell_cytoplasm] + ATP [cell_cytoplasm]
   rate = cell * Function_for_ACK(ACEx, ACP, ADP, ATP, Keq, KmACE, KmACP, KmADP, KmATP, Vmax, cell)
   with Keq = 174, KmACE = 7, KmACP = 0.16, KmADP = 0.5, KmATP = 0.07, Vmax = 7.23
49. ACS: ACE [cell_cytoplasm] + ATP [cell_cytoplasm] + COA [cell_cytoplasm] => ACCOA [cell_cytoplasm] + AMP [cell_cytoplasm] + 2 P [cell_cytoplasm]
   rate = cell * Function_for_ACS(ACEx, ATP, COA, KmACE, KmATP, KmCOA, Vmax, cell)
   with KmACE = 0.07, KmATP = 0.1, KmCOA = 0.01, Vmax = 7.3
50. PTA: ACCOA [cell_cytoplasm] + P [cell_cytoplasm] <=> COA [cell_cytoplasm] + ACP [cell_cytoplasm]
   rate = cell * Function_for_PTA(ACCOA, ACP, COA, Keq, KiACCOA, KiACP, KiCOA, KiP, KmACP, KmP, P, Vmax)
   with Keq = 0.0053952, KiACCOA = 0.2, KiACP = 0.2, KiCOA = 0.029, KiP = 13.54, KmACP = 0.7, KmP = 6.1, Vmax = 2.7
51. PTS_0: ei [cell_cytoplasm] + PEP [cell_cytoplasm] <=> eiP [cell_cytoplasm] + PYR [cell_cytoplasm]
   rate = cell * Function_for_PTS_0(KmPEP, KmPYR, PEP, PYR, ei, eiP, kF, kR)
   with KmPEP = 0.6, KmPYR = 1, kF = 12000, kR = 8000
52. PTS_1: hpr [cell_cytoplasm] + eiP [cell_cytoplasm] <=> hprP [cell_cytoplasm] + ei [cell_cytoplasm]
   rate = cell * (k1 * hpr * eiP - k2 * hprP * ei)
   with k1 = 200000, k2 = 8000
53. PTS_2: eiia [cell_cytoplasm] + hprP [cell_cytoplasm] <=> eiiaP [cell_cytoplasm] + hpr [cell_cytoplasm]
   rate = cell * (k1 * eiia * hprP - k2 * eiiaP * hpr)
   with k1 = 61000, k2 = 47000
54. PTS_3: eiicb [cell_cytoplasm] + eiiaP [cell_cytoplasm] <=> eiicbP [cell_cytoplasm] + eiia [cell_cytoplasm]
   rate = cell * (k1 * eiicb * eiiaP - k2 * eiicbP * eiia)
   with k1 = 11000, k2 = 4000
55. PTS_4: GLCp [cell_periplasm] + eiicbP [cell_cytoplasm] <=> G6P [cell_cytoplasm] + eiicb [cell_cytoplasm]
   rate = Function_for_PTS_4(G6P, GLCp, KmG6P, KmGLC, cell, eiicb, eiicbP, kF, kR)
   with KmG6P = 2125.91, KmGLC = 0.02, kF = 4000, kR = 1e-05
56. _GLC_FEED: (nothing) => GLCx [extracellular]
   rate = extracellular * Function_for_GLC_FEED(FEED, cell, extracellular)
57. CYTBO: 2 QH2 [cell_cytoplasm] + 8 Hin [cell_cytoplasm] + O2 [cell_cytoplasm] <=> 2 Q [cell_cytoplasm] + 8 Hout [cell_periplasm] + 2 H2O [cell_cytoplasm]
   modifiers: Hin [cell_cytoplasm], Hout [cell_periplasm]
   rate = Function_for_CYTBO(Vmax, Hin, Hout, Keq, O2, QH2, Q)
   with Vmax = 8.54045, Keq = 12.067
58. SQR: FADH2 [cell_cytoplasm] + Q [cell_cytoplasm] <=> FAD [cell_cytoplasm] + QH2 [cell_cytoplasm]
   rate = cell * Function_for_SQR(FADH2, Q, FAD, QH2, Keq, Vmax)
   with Keq = 0.94033, Vmax = 3.41617
59. NDHII: NADH [cell_cytoplasm] + Q [cell_cytoplasm] <=> NAD [cell_cytoplasm] + QH2 [cell_cytoplasm]
   rate = cell * Function_for_NDH2(Vmax, NADH, Q, NAD, QH2, KeqNDH)
   with Vmax = 30.8306
60. GROWTH: 116 G6P [cell_cytoplasm] + 204 E4P [cell_cytoplasm] + 845 PGA3 [cell_cytoplasm] + 1010 OAA [cell_cytoplasm] + 610 AKG [cell_cytoplasm] + 1601 PYR [cell_cytoplasm] + 507 R5P [cell_cytoplasm] + 293 PEP [cell_cytoplasm] + 73 GAP [cell_cytoplasm] + 40 F6P [cell_cytoplasm] + 10169 NADPH [cell_cytoplasm] + 2118 ACCOA [cell_cytoplasm] + 2004 NAD [cell_cytoplasm] + 30508 ATP [cell_cytoplasm] => 10169 NADP [cell_cytoplasm] + 2118 COA [cell_cytoplasm] + 2004 NADH [cell_cytoplasm] + 30508 ADP [cell_cytoplasm] + 30508 P [cell_cytoplasm]
   rate = cell * Function_for_GROWTH(Vmax, G6P, E4P, PGA3, OAA, AKG, PYR, R5P, PEP, GAP, F6P, NADPH, ACCOA, NAD, ATP, KmG6P, KmE4P, KmPGA3, KmOAA, KmAKG, KmPYR, KmR5P, KmPEP, KmGAP, KmF6P, KmNADPH, KmACCOA, KmNAD, KmATP)
   with Vmax = 9.74137, KmG6P = 1.20911, KmE4P = 1.63298, KmPGA3 = 0.0764619, KmOAA = 0.0248351, KmAKG = 5.11989, KmPYR = 0.00463904, KmR5P = 0.021234, KmPEP = 0.457734, KmGAP = 0.024854, KmF6P = 0.366423, KmNADPH = 3.59774, KmACCOA = 0.0494404, KmNAD = 2.82239, KmATP = 0.0468266